Kinetic measurements of one enzymatic reaction
Aspergillus fumigatus: With oxygen as acceptor (EC 1.5.3), fsqB (Q4WD43). Source: Oxidative cyclization of N-methyl-dopa by a fungal flavoenzyme of the amine oxidase family (PMID 30194285).
  - forward direction

Reaction: N-Methyldopa + FsqB <-> Enzyme-ligand complex (SABIO-RK)